Relations of Homo sapiens DUSP6 in Comparative Toxicogenomics Database, through Pathway Commons
Gene-to-gene relations here were derived automatically, often by joining two papers through a shared chemical. They need not mean that one gene acts on the other.

DUSP6 controls expression of ERCC1 [PMID 21996734]; ERCC4 [PMID 21996734].
DUSP6 has its expression controlled by INS [PMID 28628672]; MAPK14 [PMID 18314537]; NOG [PMID 27188386]; PPARA [PMID 19710929]; TGFB1 [PMID 30165855].
DUSP6 is affected by (-)-anisomycin [PMID 24247028]; (-)-demecolcine [PMID 23649840]; (-)-epigallocatechin 3-gallate [PMID 22079256]; 1-nitropyrene [PMID 19041380]; 17beta-estradiol [PMID 19619570, 20660070, 30165855, 31614463, 32145629]; 2,3,7,8-tetrachlorodibenzodioxine [PMID 15328365, 19619570, 19684285, 20106945, 21215274, 21570461 and 5 more]; 2-methylcholine [PMID 21179406]; 2-palmitoylglycerol [PMID 37199045]; 3,3',5,5'-tetrabromobisphenol A [PMID 33476716]; 3-isobutyl-1-methyl-7H-xanthine [PMID 28628672]; 5-aza-2'-deoxycytidine [PMID 17145863, 19151715]; 5-azacytidine [PMID 21245298]; 5-fluorouracil [PMID 16510598]; 8-Br-cAMP [PMID 22079614]; ADP [PMID 32941855]; ATP [PMID 32941855]; BKM120 [PMID 36139627]; Copper [PMID 30911355]; Delta(9)-tetrahydrocannabinol [PMID 15454482]; Glyphosate [PMID 31295307]; Lactic Acid [PMID 30851411]; N(alpha)-methyl-L-tryptophan [PMID 31054353]; N-Nitrosopyrrolidine [PMID 32234424]; N-methyl-4-phenylpyridinium [PMID 24810058]; SB 203580 [PMID 18314537].
DUSP6 is affected by aflatoxin B1 [PMID 20106945, 21641981, 22100608, 27153756]; aldehyde [PMID 25014914]; all-trans-retinoic acid [PMID 16012519, 16129123, 17431108, 23724009, 33167477]; alpha phellandrene [PMID 25075043]; anthraquinone [PMID 32941855]; aripiprazole [PMID 31476115]; aristolochic acid A [PMID 33212167]; atrazine [PMID 22378314, 29505797]; azaspiracid [PMID 28939011]; benzo[a]pyrene [PMID 20106945, 22228805, 22316170, 26238291, 27901495, 32234424 and 2 more]; benzo[a]pyrene diol epoxide I [PMID 20018196, 26238291]; beta-naphthoflavone [PMID 19737606]; bisphenol A [PMID 25181051, 27685785, 30951980, 33476716, 35192832, 37581432]; butanal [PMID 26079696]; cadmium atom [PMID 22562489, 35301059]; caesium-137 [PMID 32941855]; cannabidiol [PMID 33244087]; chelator [PMID 30911355]; chromium(6+) [PMID 27793765]; cinnamaldehyde [PMID 17178418]; cisplatin [PMID 21996734, 27392435]; cobalt dichloride [PMID 19376846]; copper(II) sulfate [PMID 19549813]; crocidolite asbestos [PMID 17331233, 18314537, 18687144, 25351596, 25757056]; cyclosporin A [PMID 20106945, 25562108].
DUSP6 is affected by deoxynivalenol [PMID 24247028]; dexamethasone [PMID 28628672]; diethyl maleate [PMID 33545341]; dioxygen [PMID 26516004]; diuron [PMID 35967413]; divanadium pentaoxide [PMID 17459161]; dorsomorphin [PMID 27188386]; doxorubicin [PMID 21040762, 29803840, 30031762]; fonofos [PMID 22847954]; formaldehyde [PMID 23416264, 27664576]; genistein [PMID 22228119, 23019147]; hydrogen peroxide [PMID 20044591]; hydroquinone [PMID 31256213]; indometacin [PMID 16984733, 28628672]; leflunomide [PMID 28988120]; menadione [PMID 20044591]; methylisothiazolinone [PMID 31629900]; methylmercury chloride [PMID 23458150, 28001369]; mono(2-ethylhexyl) phthalate [PMID 16809437, 36695872]; nickel dichloride [PMID 17312168]; obeticholic acid [PMID 27939613]; ozone [PMID 31476115]; paracetamol [PMID 18544908, 29067470, 29246445]; parathion [PMID 22847954]; pentanal [PMID 26079696].
DUSP6 is affected by phenobarbital [PMID 19159669, 19162173, 23091169]; phenylmercury acetate [PMID 26272509, 27188386]; pirinixic acid [PMID 19710929]; polychlorobiphenyl [PMID 21334430]; potassium chromate [PMID 22079256]; progesterone [PMID 18037150, 20660070, 20864642]; propanal [PMID 26079696]; quercetin [PMID 21632981]; rotenone [PMID 29955902]; silicon dioxide [PMID 25351596]; sodium arsenite [PMID 12377979, 29301061, 34032870]; sotorasib [PMID 36139627]; sulforaphane [PMID 31838189]; sunitinib [PMID 31533062]; tebufenpyrad [PMID 33512557]; temozolomide [PMID 31758290]; terbufos [PMID 22847954]; tert-butyl hydroperoxide [PMID 15336504, 17003459]; thapsigargin [PMID 22378314, 24247028]; trametinib [PMID 36139627]; trichostatin A [PMID 26272509]; triclosan [PMID 30510588]; tunicamycin [PMID 22378314, 29453283, 33545341]; urethane [PMID 28818685]; valproic acid [PMID 23179753, 24935251, 25979313, 26272509, 27188386, 28001369 and 1 more].
DUSP6 is affected by vanillin [PMID 17178418]; zoledronic acid [PMID 24714768].